Reaction: anilide amidohydrolase
KEGG reaction R01862

[Equation]
Anilide + H2O <=> Carboxylate + Aniline

[Compounds]
  H2O (C00001, H2O)
  Carboxylate (C00060, CO2R)
  Aniline (C00292, C6H7N)
  Anilide (C01402, C7H6NOR)

[Substrate-product pairs]
  Carboxylate / Anilide (RC00328)
  Aniline / Anilide (RC00416)

[Enzymes]
  aryl-acylamidase (EC 3.5.1.13)

[Comment]
  general reaction

[Cross-references]
  RHEA: 20300
